Ligand: ASRGL1
Organism: Homo sapiens
Protein name: Isoaspartyl peptidase/L-asparaginase

Receptors in cell-cell communication lists:
1. CCR10 (C-C chemokine receptor type 10): listed by Kirouac 2010 (via LIANA), OmniPath ligrecextra; stimulation